A drug

[Properties]
- Formula: C6452H9972N1712O2024S48
- Exact mass: 145355.6605
- Mol weight: 145445.68
- Type: Peptide Monoclonal antibody
- Sequence: (Heavy chain) QVQLVQSGAE VKKPGSSVKV SCKASGYTFS DYNMDWVRQA PGQGLEWMGQ INPNNGLIFF NQKFKGRVTL TADKSTSTAY MELSSLRSED TAVYYCAREA ITTVGAMDYW GQGTLVTVSS ASTKGPSVFP LAPSSKSTSG GTAALGCLVK DYFPEPVTVS WNSGALTSGV HTFPAVLQSS GLYSLSSVVT VPSSSLGTQT YICNVNHKPS NTKVDKRVEP KSCDKTHTCP PCPAPELLGG PSVFLFPPKP KDTLMISRTP EVTCVVVDVS HEDPEVKFNW YVDGVEVHNA KTKPREEQYN STYRVVSVLT VLHQDWLNGK EYKCKVSNKA LPAPIEKTIS KAKGQPREPQ VYTLPPSREE MTKNQVSLTC LVKGFYPSDI AVEWESNGQP ENNYKTTPPV LDSDGSFFLY SKLTVDKSRW QQGNVFSCSV MHEALHNHYT QKSLSLSPGK (Light chain) DIQMTQSPSS LSASVGDRVT ITCRTSENLH NYLAWYQQKP GKAPKLLIYD AKTLADGVPS RFSGSGSGTD YTLTISSLQP EDFATYYCQH FWSSPYTFGQ GTKLEIKRTV AAPSVFIFPP SDEQLKSGTA SVVCLLNNFY PREAKVQWKV DNALQSGNSQ ESVTEQDSKD STYSLSSTLT LSKADYEKHK VYACEVTHQG LSSPVTKSFN RGEC (Disulfide bridge: H22-H96, H147-H203, H223-L214, H229-H'229, H232-H'232, H264-H324, H370-H428, H'22-H'96, H'147-H'203, H'223-L'214, H'264-H'324, H'370-H'428, L23-L88, L134-L194 L'23-L'88, L'134-L'194)

[Efficacy]
- Anti-growth differentiation factor 15 antibody

[Targets]
- GDF15

[Pathways of the targets]
- Cytokine-cytokine receptor interaction (hsa04060)

This drug is Rilogrotug (USAN).
KEGG drug D12852

[Classification]
- Target-based classification of drugs > Cytokines and receptors > Cytokines > Transforming growth factors (RSTK-binding) > GDF15

[Comment]
- Treatment of cachexia in cancer patients with elevated GDF-15 levels

[Cross-references]
- CAS: 2894138-72-6
- PubChem: 497621265
